Reaction catalysed:
- L-seryl-[protein] + ATP = O-phospho-L-seryl-[protein] + ADP + H(+)
- L-threonyl-[protein] + ATP = O-phospho-L-threonyl-[protein] + ADP + H(+)
Rhea reactions: L-seryl-[protein] + ATP = O-phospho-L-seryl-[protein] + ADP + H(+) (RHEA:17989); L-threonyl-[protein] + ATP = O-phospho-L-threonyl-[protein] + ADP + H(+) (RHEA:46608)
Cofactors recorded on its proteins: Mg(2+) (10)

Swiss-Prot proteins (64 in 25 organisms):
- Aspergillus nidulans (Emericella nidulans): cmkB (Q9Y899), cmkC (Q9Y898)
- Aspergillus nidulans (strain FGSC A4 / ATCC 38163 / CBS 112.46 / NRRL 194 / M139) (Emericella nidulans): cmkA (Q00771)
- Bos taurus (Bovine): CAMK2B (Q3MHJ9), CAMK2D (Q2HJF7)
- Caenorhabditis briggsae: cmk-1 (A8X6H4), unc-43 (A8WXF6)
- Caenorhabditis elegans: cmk-1 (Q9TXJ0), unc-43 (O62305), ckk-1 (Q3Y416)
- Danio rerio (Zebrafish) (Brachydanio rerio): camk2d1 (Q6DEH3), camk2d2 (Q6DGS3)
- Drosophila melanogaster (Fruit fly): CASK (Q24210), CaMKII (Q00168)
- Gallus gallus (Chicken): CAMK2D (Q5ZKI0)
- Homo sapiens (Human): CAMK1 (Q14012), PNCK (Q6P2M8), CAMK1D (Q8IU85), CAMK1G (Q96NX5), CAMK2A (Q9UQM7), CAMK2B (Q13554), CAMK2D (Q13557), CAMK2G (Q13555), CAMK4 (Q16566), CAMKK1 (Q8N5S9), CAMKK2 (Q96RR4)
- Lilium longiflorum (Trumpet lily): CCAMK (Q43531)
- Lotus japonicus (Lotus corniculatus var. japonicus): CCAMK (A0AAR7)
- Macrobrachium nipponense (Oriental river shrimp) (Palaemon nipponensis): CaMKI (W0LYS5)
- Malus domestica (Apple) (Pyrus malus): Q07250
- Medicago truncatula (Barrel medic) (Medicago tribuloides): CCAMK (Q6RET7)
- Metarhizium anisopliae (Entomophthora anisopliae): O14408
- Mus musculus (Mouse): Camk1 (Q91YS8), Pnck (Q9QYK9), Camk1d (Q8BW96), Camk1g (Q91VB2), Camk2a (P11798), Camk2b (P28652), Camk2d (Q6PHZ2), Camk2g (Q923T9), Camk4 (P08414), Camkk1 (Q8VBY2), Camkk2 (Q8C078)
- Oryctolagus cuniculus (Rabbit): CAMK2D (O77708)
- Oryza sativa subsp. japonica (Rice): CAMK1 (Q10KY3), CCAMK (Q6AVM3)
- Pisum sativum (Garden pea) (Lathyrus oleraceus): SYM9 (Q6RET6)
- Pongo abelii (Sumatran orangutan) (Pongo pygmaeus abelii): CAMK2A (Q5RCC4)
- Rattus norvegicus (Rat): Camk1 (Q63450), Pnck (O70150), Camk1g (Q7TNJ7), Camk2a (P11275), Camk2b (P08413), Camk2d (P15791), Camk2g (P11730), Camk4 (P13234), Camkk1 (P97756), Camkk2 (O88831)
- Saccharomyces cerevisiae (strain ATCC 204508 / S288c) (Baker's yeast): CMK1 (P27466), CMK2 (P22517)
- Schizosaccharomyces pombe (strain 972 / ATCC 24843) (Fission yeast): cmk1 (Q9P7I2), cmk2 (O42844)
- Sus scrofa (Pig): CAMK2D (Q95266)
- Xenopus laevis (African clawed frog): camk2d (Q9DG02)

This is EC 2.7.11.17, calcium/calmodulin-dependent protein kinase.
Other names: Ca(2+)/calmodulin-dependent microtubule-associated protein 2 kinase; Ca(2+)/calmodulin-dependent protein kinase 1; Ca(2+)/calmodulin-dependent protein kinase II; Ca(2+)/calmodulin-dependent protein kinase IV; Ca(2+)/calmodulin-dependent protein kinase kinase; Ca(2+)/calmodulin-dependent protein kinase kinase beta; calcium/calmodulin-dependent protein kinase type II; caldesmon kinase; caldesmon kinase (phosphorylating); calmodulin-dependent kinase II; CaMKI; CaMKII; CaM kinase; CaM kinase II; CaMKIV; CaMKKalpha; CaMKKbeta; CAM PKII; CaM-regulated serine/threonine kinase; microtubule-associated protein 2 kinase
Class: Transferases (EC 2.-.-.-) > Transferring phosphorus-containing groups (EC 2.7.-.-) > Protein-serine/threonine kinases (EC 2.7.11.-)
Comments:
- Requires calmodulin.
- A wide range of proteins can act as acceptor, including vimentin, synapsin, glycogen synthase, myosin light-chains and the microtubule-associated tau protein.
- Not identical with EC 2.7.11.18 or EC 2.7.11.26.
- Formerly EC 2.7.1.120 and EC 2.7.1.123.
